# KDEL-tailed cysteine endopeptidase
KEGG ortholog K16292
Symbol: CEP, CYSEP
EC: 3.4.22.-

Functional classification
- KEGG Orthology (KO) > Brite Hierarchies > Protein families: metabolism > Peptidases and inhibitors
- Peptidases and inhibitors > Cysteine peptidases > Family C1: papain family

Genes in model organisms
- Arabidopsis thaliana (thale cress): CEP2, CEP3, CEP1
- Oryza sativa japonica (Japanese rice): EP3A, 4346292, 4350216

References
- Hierl G et al. Programmed cell death in Ricinus and Arabidopsis: the function of KDEL cysteine peptidases in development. Physiol Plant 145:103-13 (2012) doi:10.1111/j.1399-3054.2012.01580.x
- Okamoto T et al. Posttranslational removal of the carboxyl-terminal KDEL of the cysteine protease SH-EP occurs prior to maturation of the enzyme. J Biol Chem 274:11390-8 (1999) doi:10.1074/jbc.274.16.11390
